Short Term Hypoxia Synergizes with Interleukin 15 Priming in Driving Glycolytic Gene Transcription and Supports Human Natural Killer Cell Activities
PMC4933215

Automatic matches of the figure's words to Homo sapiens gene names (unchecked): TLR4, NFKB1, HIF1A, IFNG, MAP2K1, MKNK1, VHL, RBX1, CUL2, IGF1R, PIK3CD, EIF4EBP1, EIF4E, ERBB2, BCL2, PIK3R1, PIK3R2, RPS6, PIK3R3, CDKN1A, AKT1, MTOR, AKT2, CDKN1B, CAMK2D, PLCG2, CREBBP, CAMK2G, TFRC, VEGFA
